Ortholog: nephrin
KEGG ortholog K24496
Symbol: NPHS1

[Pathways]
* IgSF CAM signaling (map04517)

[Diseases]
* Nephrotic syndrome (H01657)

[Functional classification]
* KEGG Orthology (KO) > Brite Hierarchies > Protein families: signaling and cellular processes > Domain-containing proteins not elsewhere classified
* Domain-containing proteins not elsewhere classified > Fibronectin (FN) domain-containing proteins > Fibronectin type III domain-containing proteins

[Genes in model organisms]
* Homo sapiens (human): NPHS1
* Mus musculus (house mouse): Nphs1
* Drosophila melanogaster (fruit fly): sns
* Caenorhabditis elegans (nematode): syg-2
* Rattus norvegicus (rat): Nphs1
* Danio rerio (zebrafish): nphs1

[References]
* Kestila M et al. Positionally cloned gene for a novel glomerular protein--nephrin--is mutated in congenital nephrotic syndrome. Mol Cell 1:575-82 (1998) PMID:9660941
